MNXR205693: reaction in the MetaNetX namespace

Reaction: Protein-L-Arginine (MNXM1563713) + H(+) (MNXM1) + NAD(+) (MNXM8) = Protein-Omega-N-(Adenosine-5-Diphosphate-D-Ribosyl)-L-Arginine (MNXM1563724) + nicotinamide (MNXM216)
Mass and charge balanced.

The same reaction in each source database:
- VMH HMR_7623: Nicotinamide adenine dinucleotide + Protein-L-Arginine => h + Nicotinamide + Protein-Omega-N-(Adenosine-5-Diphosphate-D-Ribosyl)-L-Arginine
